Kif5c (MGI:MGI:1098269)
Organism: Mus musculus
Type: Gene Ontology causal activity model

Annotated activities:
- Kif5c has microtubule motor activity [PMID 10964943]
- Kif5c acts causally upstream of or within motor neuron axon guidance [PMID 10964943]
- Kif5c has protein binding; input Klc3 [PMID 10602484]
- Kif5c has protein binding; input Kif5a [PMID 10964943]
- Kif5c has protein binding; input Kif5b [PMID 10964943]
Other statements:
- Kif5c (located in ciliary rootlet) [PMID 16018997]
- Kif5c (located in cytoplasm) [PMID 16018997]
- Kif5c (located in neuron projection) [PMID 16301330]
- Kif5c (part of kinesin complex) [PMID 10964943]